MNXR121296: alpha-D-ribose 1-methylphosphonate 5-phosphate C-P-lyase

Reaction: 5'-deoxyadenosine (MNXM1103313) + alpha-D-ribose 1,2-cyclic phosphate 5-phosphate (MNXM13282) + N-methylacetamide (MNXM19316) + L-methionine (MNXM738804) + Acceptor (MNXM8975) = S-adenosyl-L-methionine (MNXM1363767) + alpha-D-ribose-1-(2-N-acetamidomethylphosphonate) 5-phosphate (MNXM164513) + a reduced two electron carrier (MNXM36)
Not balanced or not checked.
EC numbers: 4.7.1.1 (alpha-D-ribose 1-methylphosphonate 5-phosphate C-P-lyase)

The same reaction in each source database:
- MetaCyc RXN-17956: S-adenosyl-L-methionine + alpha-D-ribose-1-(2-N-acetamidomethylphosphonate) 5-phosphate + a reduced two electron carrier => 5-phospho-alpha-D-ribose 1,2-cyclic phosphate + N-methylacetamide + 5'-deoxyadenosine + L-methionine + H+ + an oxidized electron carrier
- ModelSEED rxn47555: S-Adenosyl-L-methionine + Donor-H2 + 1-(2-N-acetamidomethylphosphonato) 5-phospho-alpha-D-ribose = L-Methionine + H+ + 5'-Deoxyadenosine + Acceptor + 5-phospho-alpha-D-ribosyl 1,2-cyclic phosphate + N-methylacetamide
